1,3-Diaminopropane + NADPH + H+ + Oxygen <=> N4-Hydroxy-1-aminopropane + NADP+ + H2O
KEGG reaction R13593

Equation:
1,3-Diaminopropane + NADPH + H+ + Oxygen <=> N4-Hydroxy-1-aminopropane + NADP+ + H2O
